CHPF (Homo sapiens): relations recorded in Comparative Toxicogenomics Database

CHPF is affected by 17beta-hydroxy-5alpha-androstan-3-one [PMID 16631469]; Resveratrol [PMID 23557933]; Selenium [PMID 19244175]; T-2 toxin [PMID 31863870]; Vitamin E [PMID 19244175]; atrazine [PMID 22378314]; benzo[a]pyrene [PMID 20106945, 27901495]; bisphenol F [PMID 31601247]; calcitriol [PMID 21592394]; cisplatin [PMID 27594783]; cyclosporin A [PMID 20106945, 25562108, 27989131]; diethylstilbestrol [PMID 36621641]; doxorubicin [PMID 29803840]; fulvestrant [PMID 31601247]; paracetamol [PMID 29067470, 33387578]; quercetin [PMID 21632981]; sodium arsenite [PMID 34032870]; sunitinib [PMID 31533062]; temozolomide [PMID 31758290]; testosterone [PMID 21592394]; thapsigargin [PMID 22378314]; tunicamycin [PMID 22378314]; urethane [PMID 28818685]; valproic acid [PMID 15901671, 28001369, 29154799].